Curated chemical-gene interactions, Comparative Toxicogenomics Database
Organism: Cricetulus griseus

Interactions in context:
- CBR3 protein results in increased chemical synthesis of the compound (PMID 18983989)
- CHCR1 protein results in increased chemical synthesis of the compound (PMID 18983989)
- CHCR2 protein results in increased chemical synthesis of the compound (PMID 18983989)

Compound: 15-ketoprostaglandin E2 (MeSH C026346)
